Reaction: 2-Fluoroneryl diphosphate <-> Unknown + Diphosphate (SABIO-RK)

Citrus sinensis: (R)-limonene synthase (EC 4.2.3.20), A0A1C9J6A7. Source: Structural Characterization of Early Michaelis Complexes in the Reaction Catalyzed by (+)-Limonene Synthase from Citrus sinensis Using Fluorinated Substrate Analogues (PMID 28272876).
  - 2-Fluoroneryl diphosphate => Diphosphate + Unknown; cofactor Mn2+; recombinant; concentration(Mn2+) 0.0004 M, concentration(2-Fluoroneryl diphosphate) 0 to 2e-05 M, kcat 0.00024 ± 2e-05 s^-1